Regulon: SLT2 regulon
Species: Saccharomyces cerevisiae S288c
Database: YEASTRACT+
Systematic name: YHR030C
Product: mitogen-activated serine/threonine-protein kinase SLT2
Targets: 19 genes: 0 with DNA binding evidence, 19 with expression evidence, 0 with both
Sign: positive means that the factor raises the gene's expression

Microarray analysis - WT vs TF Deletion (indirect evidence; Becerra 2011, PMID 21326366). Strain FY73. Condition: Grown in YPD (1% yeast extract, 2% bactopeptone, 2% dextrose) at 30 °C until the cultures reached OD600 = 0.8 (exponential growth phase). Transcription factor gene deletion. Genes positively regulated (16):
YBR134W, YDR544C, YEL074W, CWC23, QCR9, YHR217C, YJR115W, YNL338W, YOR309C, NOP58, YPL197C, SGF11, ELC1, YPR012W, NHP6A, YBL109W

Microarray analysis - WT vs TF Deletion (indirect evidence; Becerra 2011, PMID 21326366). Strain FY73. Condition: Grown in YPD (1% yeast extract, 2% bactopeptone, 2% dextrose) at 30 °C until the cultures reached OD600 = 0.8 (exponential growth phase). Transcription factor gene deletion. Genes negatively regulated (3):
YPR1, COX5B, GLN1
